Organism: Homo sapiens

Regulation collected from pathway and interaction resources:
ADAMTS4 (A disintegrin and metalloproteinase with thrombospondin motifs 4) inhibits (majority of sources) or activates [this gene product] [HPRD, SIGNOR, Wang; PMID 10751421, 11854269, 14701864, 16188468, 9202061]
ADAMTS5 (A disintegrin and metalloproteinase with thrombospondin motifs 5) inhibits [this gene product] [HPRD, HPRD-phos, SIGNOR; PMID 11854269, 9202061]
MMP14 (Matrix metalloproteinase-14) acts on [this gene product] [HPRD, HPRD-phos; PMID 11854269, 9688535]
MMP3 (Stromelysin-1) inhibits [this gene product] [HPRD, SIGNOR; PMID 7998967, 9202061]
MMP8 (Neutrophil collagenase) activates [this gene product] [HPRD, Wang; PMID 7998967, 8216228]
ADAMTS1 (A disintegrin and metalloproteinase with thrombospondin motifs 1) inhibits [this gene product] [HPRD, Wang; PMID 12054629]
MATN1 (Matrilin-1) acts on [this gene product] [Cellinker; PMID 10196235]
MMP19 (Matrix metalloproteinase-19) inhibits [this gene product] [HPRD, SIGNOR; PMID 10922468]
MMP20 (Matrix metalloproteinase-20) inhibits [this gene product] [HPRD, SIGNOR; PMID 10922468]
SOX9 (Transcription factor SOX-9) induces transcription of [this gene product] [ExTRI, GEREDB, NTNU.Curated; PMID 10753864, 10980415, 12681949, 20940257, 22820679]
RUNX2 (Runt-related transcription factor 2) induces transcription of [this gene product] [ExTRI, GEREDB, NTNU.Curated; PMID 18319563, 23625810]
SHOX (Short stature homeobox protein) induces transcription of [this gene product] [ExTRI, TRRUST, DoRothEA confidence D; PMID 21262861, 24421874]
AR (Androgen receptor) regulates transcription of [this gene product] [HTRIdb; PMID 20610535]
E2F1 (Transcription factor E2F1) represses transcription of [this gene product] [ExTRI, GEREDB, NTNU.Curated, PAZAR, DoRothEA confidence D; PMID 12724423]
RUNX3 (Runt-related transcription factor 3) induces transcription of [this gene product] [ExTRI, NTNU.Curated; PMID 23625810]
SHOX2 (Short stature homeobox protein 2) induces transcription of [this gene product] [TRRUST, DoRothEA confidence D; PMID 24421874]
SIRT1 (NAD-dependent protein deacetylase sirtuin-1) induces transcription of [this gene product] [SIGNOR, TRRUST; PMID 21337390]
SMAD2 (SMAD family member 2) induces transcription of [this gene product] [ExTRI, NTNU.Curated; PMID 11278290]
SOX5 (Transcription factor SOX-5) induces transcription of [this gene product] [ExTRI, NTNU.Curated; PMID 21262861]
SOX6 (Transcription factor SOX-6) induces transcription of [this gene product] [ExTRI, NTNU.Curated; PMID 21262861]
SP1 (Transcription factor Sp1) induces transcription of [this gene product] [RegNetwork, TRED, TRRUST, DoRothEA confidence A; PMID 12081893]
Cleavage at Asn360 by MMP20 [SIGNOR; PMID 10922468]; MMP19 [SIGNOR; PMID 10922468]; MMP3 [SIGNOR; PMID 9202061]
Cleavage at Gln373 by MMP14 [HPRD; PMID 11854269, 9688535]; ADAMTS5 [HPRD; PMID 11854269]
Cleavage at Glu392 by ADAMTS5 [SIGNOR; PMID 9202061]; ADAMTS4 [SIGNOR; PMID 9202061]
Binding partners, no direction known: FBLN1 [HPRD, SPIKE; PMID 10400671, 16713569]; FBLN2 [HPRD, SPIKE; PMID 11038354, 16713569]

Intercellular roles and location: adhesion, ecm, extracellular, intracellular, matrix adhesion, plasma membrane, secreted
NetPath pathways: Interleukin-1 (IL-1)

Target: ACAN
Identifier: P16112
Protein name: Aggrecan core protein